Pathway: N-acetylneuraminate degradation
Organism: Pediococcus pentosaceus (strain ATCC 25745 / CCUG 21536 / LMG 10740 / 183-1w)

Class: Amino-sugar metabolism

Sub-pathway: D-fructose 6-phosphate from N-acetylneuraminate
Step 3 of 5: N-acetylmannosamine-6-phosphate 2-epimerase, gene nanE (PEPE_0152), UniProt Q03HR3, EC 5.1.3.9
  an N-acyl-D-mannosamine 6-phosphate => an N-acyl-D-glucosamine 6-phosphate [RHEA:23932]
  aldehydo-N-acetyl-D-mannosamine 6-phosphate => N-acetyl-D-glucosamine 6-phosphate [RHEA:25257]
  Function: Epimerase involved in the degradation of sialic acid. Converts N-acetylmannosamine-6-phosphate (ManNAc-6-P) to N-acetylglucosamine-6-phosphate (GlcNAc-6-P).
  Evidence for the pathway: by sequence model
Step 5 of 5: Glucosamine-6-phosphate deaminase, gene nagB (PEPE_0335), UniProt Q03H91, EC 3.5.99.6
  alpha-D-glucosamine 6-phosphate + H2O = beta-D-fructose 6-phosphate + NH4(+) [RHEA:12172]
  Evidence for the pathway: by sequence model
